pazopanib
Homo sapiens, Comparative Toxicogenomics Database, MeSH C516667

Pazopanib results in increased expression of mRNA:
- CYP2B6, CYP2C8, CYP3A4 (PMID 29356861)
- SERPINE1, TERF2, TP53 (PMID 38613465)

Pazopanib results in decreased activity of protein:
- CYP1A1, CYP1B1 (PMID 33814510)
- ABCB11 (PMID 20829430)
- ABCB4 (PMID 28437613)
- TERT (PMID 38613465)

Pazopanib results in increased expression of protein:
- NFE2L2, SERPINE1, TP53 (PMID 38613465)
- PRTN3 (PMID 33271325)

Pazopanib results in decreased phosphorylation of protein:
- MAPK1, MAPK3 (PMID 27560553)

Pazopanib results in increased secretion of protein:
- IL1B (PMID 33271325)

Pazopanib results in decreased expression of mRNA:
- TERT (PMID 38613465)

Interactions in context:
- pazopanib inhibits the reaction [Rifampin results in increased expression of AKR1B10 mRNA] (PMID 29356861)
- pazopanib binds to and results in decreased activity of AR protein (PMID 25752796)
- mirdametinib promotes the reaction [pazopanib results in decreased phosphorylation of MAPK1 protein] (PMID 27560553)
- mirdametinib promotes the reaction [pazopanib results in decreased phosphorylation of MAPK3 protein] (PMID 27560553)
- pazopanib inhibits the reaction [Rifampin promotes the reaction [NCOA1 protein binds to NR1I2 protein]] (PMID 29356861)
- NFE2L2 protein affects the reaction [pazopanib results in decreased activity of TERT protein] (PMID 38613465)
- NFE2L2 protein affects the reaction [pazopanib results in increased expression of SERPINE1 mRNA] (PMID 38613465)
- NFE2L2 protein affects the reaction [pazopanib results in increased expression of SERPINE1 protein] (PMID 38613465)
- NFE2L2 protein affects the reaction [pazopanib results in increased expression of TP53 mRNA] (PMID 38613465)
- NFE2L2 protein affects the reaction [pazopanib results in increased expression of TP53 protein] (PMID 38613465)
- pazopanib inhibits the reaction [Rifampin results in increased activity of NR1I2 protein] (PMID 29356861)
- pazopanib inhibits the reaction [T0901317 results in increased activity of NR1I2 protein] (PMID 29356861)
- pazopanib binds to and results in decreased activity of PGR protein (PMID 25752796)
- pazopanib binds to and results in decreased activity of THRA protein (PMID 25752796)
- pazopanib binds to and results in decreased activity of THRB protein (PMID 25752796)

Effects on cell and tissue processes:
- pazopanib results in increased cell death, in Blood, Cell Line, Tumor (PMID 27099147)
- pazopanib results in decreased cellular metabolic process, in Kidney, Cell Line, Tumor (PMID 38613465)
- NFE2L2 protein affects the reaction [pazopanib results in increased cellular senescence], in Kidney, Cell Line, Tumor (PMID 38613465)
- pazopanib results in increased cellular senescence, in Kidney, Cell Line, Tumor (PMID 38613465)
- [pazopanib results in increased cellular senescence] which results in increased expression of GLB1 protein, in Kidney, Cell Line, Tumor (PMID 38613465)
- pazopanib results in increased detection of oxidative stress, in Kidney, Cell Line, Tumor (PMID 38613465)
- [pazopanib results in increased detection of oxidative stress] which results in increased abundance of Reactive Oxygen Species, in Kidney, Cell Line, Tumor (PMID 38613465)
- pazopanib results in increased DNA catabolic process, endonucleolytic, in Kidney, Cell Line, Tumor (PMID 38613465)
- [pazopanib results in increased DNA catabolic process, endonucleolytic] which results in increased expression of H2AX protein, in Kidney, Cell Line, Tumor (PMID 38613465)
- pazopanib results in decreased glutathione peroxidase activity, in Kidney, Cell Line, Tumor (PMID 38613465)
- [Benzoates analog results in increased susceptibility to pazopanib] which results in increased negative regulation of cell population proliferation, in Myeloid Cells, Cell Line, Tumor (PMID 29472718)
- pazopanib results in decreased sarcomere organization, in Pluripotent Stem Cells, Myocytes, Cardiac (PMID 31533062)
